Reaction: Gibberellin A9 <=> Gibberellin A20
KEGG reaction R06332

Equation:
Gibberellin A9 <=> Gibberellin A20

Compounds:
Gibberellin A20 (C02035, C19H24O5)
Gibberellin A9 (C11863, C19H24O4)

Substrate-product pairs:
Gibberellin A20 / Gibberellin A9 (RC01581)

Pathways:
Diterpenoid biosynthesis (map00904)
Metabolic pathways (map01100)
Biosynthesis of secondary metabolites (map01110)

Orthologs:
gibberellin 13-oxidase (GA13ox, K24460)

Comment:
GA 13-oxidase, GA13ox
unclear reaction
